EC 3.4.24.26: pseudolysin

Reaction catalysed:
- Hydrolysis of proteins including elastin, collagen types III and IV, fibronectin and immunoglobulin A, generally with bulky hydrophobic group at P1'. Insulin B chain cleavage pattern identical to that of thermolysin, but specificity differs in other respects
Other names: Pseudomonas aeruginosa neutral metalloproteinase; Pseudomonas elastase
Comments:
- Causes tissue damage.
- Belongs to peptidase family M4.
- Formerly EC 3.4.24.4.
Class: Hydrolases (EC 3.-.-.-) > Acting on peptide bonds (peptidases) (EC 3.4.-.-) > Metalloendopeptidases (EC 3.4.24.-)
Cofactors recorded on its proteins: Ca(2+) (2), Zn(2+) (2)

Swiss-Prot proteins (2 in 2 organisms):
- Pseudomonas aeruginosa (strain ATCC 15692 / DSM 22644 / CIP 104116 / JCM 14847 / LMG 12228 / 1C / PRS 101 / PAO1): lasB (P14756)
- Pseudomonas aeruginosa (strain UCBPP-PA14): lasB (Q02RJ6)
